Organism: Homo sapiens
EC: 3.1.1.13

Reactions catalysed
Cholesterol + Fatty acid => Cholesterol Ester + Water
CE(22:2(13Z,16Z)) + Water => Cholesterol + Palmitic acid

Function
Crucial for the intracellular hydrolysis of cholesteryl esters and triglycerides that have been internalized via receptor-mediated endocytosis of lipoprotein particles. Important in mediating the effect of LDL (low density lipoprotein) uptake on suppression of hydroxymethylglutaryl-CoA reductase and activation of endogenous cellular cholesteryl ester formation.

Enzyme or complex: Lysosomal acid lipase/cholesteryl ester hydrolase (LIPA, UniProt P38571)